A drug

[Properties]
* Formula: C21H27N3O2. C4H4O4
* Exact mass: 469.2213
* Mol weight: 469.53

[Efficacy]
* Antimigraine, Vasoconstrictor, Serotonin receptor agonist/antagonist

[Targets]
* HTR1A
* HTR2
* HTR7

[Pathways of the targets]
* Neuroactive ligand-receptor interaction (hsa04080)
* Serotonergic synapse (hsa04726)

[Class]
* Neuropsychiatric agent
* DG01483  5-HT1A-receptor agonist
* DG01964  Ergot alkaloid
* DG01982  Antimigraine, ergot alkaloid
* Analgesic
* DG01484  5-HT1B-receptor agonist
* DG01485  5-HT1D-receptor agonist
* DG01518  5-HT1B/1D-receptor agonist

The drug described above: Methysergide maleate (USP)
KEGG drug D00681
Also called: Sansert (TN)

[Classification]
* Anatomical Therapeutic Chemical (ATC) classification > N NERVOUS SYSTEM > N02 ANALGESICS > N02C ANTIMIGRAINE PREPARATIONS > N02CA Ergot alkaloids > N02CA04 Methysergide
* Drug groups > Neuropsychiatric agent > DG01483  5-HT1A-receptor agonist > DG00835  Methysergide
* Drug groups > Neuropsychiatric agent > DG01964  Ergot alkaloid > DG01982  Antimigraine, ergot alkaloid > DG00835  Methysergide
* Drug groups > Analgesic > DG01484  5-HT1B-receptor agonist > DG00835  Methysergide
* Drug groups > Analgesic > DG01485  5-HT1D-receptor agonist > DG00835  Methysergide
* Drug groups > Analgesic > DG01518  5-HT1B/1D-receptor agonist > DG00835  Methysergide
* Target-based classification of drugs > G Protein-coupled receptors > Rhodopsin family > Serotonin > HTR1A
* Target-based classification of drugs > G Protein-coupled receptors > Rhodopsin family > Serotonin > HTR2
* Target-based classification of drugs > G Protein-coupled receptors > Rhodopsin family > Serotonin > HTR7

[Comment]
* Ergot alkaloid
* ATC code: N02CA04
* Chemical structure group: DG00835

[Cross-references]
* CAS: 129-49-7
* PubChem: 7847747
* ChEBI: 6894
* LigandBox: D00681
* J-GLOBAL: J439.159D
